Ortholog: hydrogenase-4 component D
KEGG ortholog K12139
Symbol: hyfD
EC: 1.-.-.-

[Functional classification]
  KEGG Orthology (KO) > Not Included in Pathway or Brite > Unclassified: metabolism > Enzymes with EC numbers

[Genes in model organisms]
  Escherichia coli K-12 MG1655: hyfD

[Cross-references]
  COG: COG1009
  TC: 3.D.1.9.1

[References]
  Andrews SC et al. A 12-cistron Escherichia coli operon (hyf) encoding a putative proton-translocating formate hydrogenlyase system. Microbiology 143 ( Pt 11):3633-47 (1997) PMID:9387241
